Caption: A map of the ssf gene cluster is shown in . The putative boundaries are determined based on sequence analysis and biosynthetic logic. The ssf genes identified along with their proposed function are listed in . Represented within are genes likely responsible for the biosynthesis of the aglycon 8, pendant groups 14, 19 and 25, as well as regulation and self-resistance. Based on the putative functions of these genes, the proposed biosynthetic pathways of 8 and the subsequent tailoring of 8 to 1 are shown in and , respectively.
Paper: Biochemical Analysis of the Biosynthetic Pathway of an Anticancer Tetracycline SF2575. Lauren B. Pickens, et al. J Am Chem Soc. ;131(48):17677-17689. PMC2800175, SF4
Pathway figure: A map of the ssf gene cluster is shown in
